Biosynthesis of Anthrochelin A, Anthrochelin B, Anthrochelin C, Anthrochelin D in Luteibacter anthropi DSM 23190

Organism: Luteibacter anthropi DSM 23190 (NCBI taxon 564369)
Biosynthetic class: NRPS, Type I
Locus: JAARLZ010000002, positions 343928-400612. Evidence linking the locus to the compound: Knock-out studies [doi:10.1002/cbic.202300322]
Annotation: completeness complete, quality high, entry pending.

The GenBank ID corresponds to Luteibacter anthropi strain CCUG 25036

Compounds
- Anthrochelin A: C22H28O5N4S3, 524.1200 Da; moieties Homocysteine; SMILES OC1=CC=CC=C1C2=NC(C3N(C)C(C4N(C)C(C(NC(C(O)=O)CCS)=O)CS4)CS3)=CO2; structure evidence: NMR [doi:10.1002/cbic.202300322]
- Anthrochelin B: C16H13O4N3S2, 375.0300 Da; SMILES OC1=CC=CC=C1C2=NC(C3=NC(C4=NC(C(O)=O)CS4)CS3)=CO2; structure evidence: MS/MS [doi:10.1002/cbic.202300322]
- Anthrochelin C: C22H30O5N4S3, 626.1400 Da; moieties Homocysteine; SMILES OC1=CC=CC=C1C(OC2)=NC2C3N(C)C(C4N(C)C(C(NC(C(O)=O)CCS)=O)CS4)CS3; structure evidence: NMR [doi:10.1002/cbic.202300322]
- Anthrochelin D: C22H26O4N4S3, 506.1100 Da; class Linear; SMILES OC1=CC=CC=C1C2=NC(C3N(C)C(C4N(C)C(C(NC5CCSC5=O)=O)CS4)CS3)=CO2; structure evidence: MS/MS [doi:10.1002/cbic.202300322]

Genes, in cluster order
- HBF25_04185 (NII05589.1): phosphonoacetaldehyde hydrolase. predicted role: biosynthetic, additional; EC 3.11.1.1
- HBF25_04190 (NII05590.1): amino acid permease. predicted role: biosynthetic, additional
- HBF25_04195 (NII05591.1): copper resistance protein B
- HBF25_04200 (NII05592.1): copper resistance system multicopper oxidase
- copD (HBF25_04205, NII05593.1): copper homeostasis membrane protein CopD
- copC (HBF25_04210, NII05594.1): copper homeostasis periplasmic binding protein CopC
- HBF25_04215 (NII05595.1): heavy metal response regulator transcription factor. predicted role: regulatory
- HBF25_04220 (NII05596.1): heavy metal sensor histidine kinase. predicted role: regulatory; EC 2.7.13.3
- HBF25_04225 (NII05597.1): TonB-dependent receptor. predicted role: transport
- HBF25_04230 (NII05598.1): ABC transporter permease
- HBF25_04235 (NII05599.1): ABC transporter ATP-binding protein. predicted role: transport
- HBF25_04240 (NII05600.1): amino acid adenylation domain-containing protein. predicted role: biosynthetic; domain order PP-binding - Heterocyclization - AMP-binding - PCP - Heterocyclization - AMP-binding - PCP
- HBF25_04245 (NII05601.1): amino acid adenylation domain-containing protein. predicted role: biosynthetic; domain order Heterocyclization - AMP-binding - cMT - PCP
- HBF25_04250 (NII05602.1): ABC transporter ATP-binding protein. predicted role: transport
- HBF25_04255 (NII05603.1): ABC transporter ATP-binding protein. predicted role: transport
- HBF25_04260 (NII05604.1): hypothetical protein
- HBF25_04265 (NII05605.1): class I SAM-dependent methyltransferase. domain order cMT
- HBF25_04270 (NII05606.1): class I SAM-dependent methyltransferase. domain order cMT
- HBF25_04275 (NII05607.1): cytochrome P450. predicted role: biosynthetic, additional; domains p450
- HBF25_04280 (NII05608.1): Gfo/Idh/MocA family oxidoreductase. predicted role: other
- HBF25_04285 (NII05609.1): VOC family protein
- HBF25_04290 (NII05610.1): AMP-binding protein. predicted role: biosynthetic, additional; domain order AMP-binding
- HBF25_04295 (NII05611.1): thioesterase. predicted role: biosynthetic, additional; domain order Thioesterase
- HBF25_04300 (NII05612.1): isochorismate lyase. predicted role: biosynthetic; domains IPL
- HBF25_04305 (NII05613.1): isochorismate synthase. predicted role: biosynthetic, additional; EC 5.4.4.2
- HBF25_04310 (NII05614.1): gluconolaconase
- HBF25_04315 (NII05615.1): acyltransferase. predicted role: biosynthetic, additional
- HBF25_04320 (NII05616.1): 4'-phosphopantetheinyl transferase superfamily protein. predicted role: biosynthetic, additional
- HBF25_04325 (NII05617.1): NAD(P)/FAD-dependent oxidoreductase. predicted role: biosynthetic, additional; domains Pyr_redox_2
- HBF25_04330 (NII05618.1): Rrf2 family transcriptional regulator
- HBF25_04335 (NII05619.1): hypothetical protein. predicted role: regulatory
- soxR (HBF25_04340, NII05620.1): redox-sensitive transcriptional activator SoxR. predicted role: regulatory
- HBF25_04345 (NII05621.1): efflux RND transporter periplasmic adaptor subunit. predicted role: transport
- HBF25_04350 (NII05622.1): efflux RND transporter permease subunit. predicted role: transport
- HBF25_04355 (NII05623.1): sugar porter family MFS transporter. predicted role: transport

References: doi:10.1002/cbic.202300322